Curated chemical-gene interactions, Comparative Toxicogenomics Database
Organism: Homo sapiens

The compound results in increased expression of protein:
- BAX, DDIT3, HSPA5 (PMID 32590070)

The compound results in decreased expression of protein:
- BCL2 (PMID 32590070)

The compound results in increased activity of protein:
- HSF1 (PMID 34170685)

Interactions in context:
- 4-phenylbutyric acid inhibits the reaction [the compound results in increased expression of DDIT3 protein] (PMID 32590070)
- Acetylcysteine inhibits the reaction [the compound results in increased expression of DDIT3 protein] (PMID 32590070)
- 4-phenylbutyric acid inhibits the reaction [the compound results in increased expression of HSPA5 protein] (PMID 32590070)
- Acetylcysteine inhibits the reaction [the compound results in increased expression of HSPA5 protein] (PMID 32590070)

Effects on cell and tissue processes:
- 4-phenylbutyric acid inhibits the reaction [the compound results in increased apoptotic process], in Colon, Cell Line, Tumor (PMID 32590070)
- 4-phenylbutyric acid inhibits the reaction [the compound results in increased apoptotic process], in HT29 Cells (PMID 32590070)
- Acetylcysteine inhibits the reaction [the compound results in increased apoptotic process], in Colon, Cell Line, Tumor (PMID 32590070)
- Acetylcysteine inhibits the reaction [the compound results in increased apoptotic process], in HT29 Cells (PMID 32590070)
- the compound results in increased apoptotic process, in Colon, Cell Line, Tumor (PMID 32590070)
- the compound results in increased apoptotic process, in HT29 Cells (PMID 32590070)
- 4-phenylbutyric acid inhibits the reaction [the compound results in decreased cellular metabolic process], in Colon, Cell Line, Tumor (PMID 32590070)
- 4-phenylbutyric acid inhibits the reaction [the compound results in decreased cellular metabolic process], in HT29 Cells (PMID 32590070)
- Acetylcysteine inhibits the reaction [the compound results in decreased cellular metabolic process], in Colon, Cell Line, Tumor (PMID 32590070)
- Acetylcysteine inhibits the reaction [the compound results in decreased cellular metabolic process], in HT29 Cells (PMID 32590070)
- the compound results in decreased cellular metabolic process, in Colon, Cell Line, Tumor (PMID 32590070)
- the compound results in decreased cellular metabolic process, in HT29 Cells (PMID 32590070)
- 4-phenylbutyric acid inhibits the reaction [the compound results in increased cysteine-type endopeptidase activity], in Colon, Cell Line, Tumor (PMID 32590070)
- 4-phenylbutyric acid inhibits the reaction [the compound results in increased cysteine-type endopeptidase activity], in HT29 Cells (PMID 32590070)
- Acetylcysteine inhibits the reaction [the compound results in increased cysteine-type endopeptidase activity], in Colon, Cell Line, Tumor (PMID 32590070)
- Acetylcysteine inhibits the reaction [the compound results in increased cysteine-type endopeptidase activity], in HT29 Cells (PMID 32590070)
- the compound results in increased cysteine-type endopeptidase activity, in Colon, Cell Line, Tumor (PMID 32590070)
- the compound results in increased cysteine-type endopeptidase activity, in HT29 Cells (PMID 32590070)
- the compound affects glutathione metabolic process, in Colon, Cell Line, Tumor (PMID 32590070)
- the compound affects glutathione metabolic process, in HT29 Cells (PMID 32590070)
- [the compound affects glutathione metabolic process] which results in decreased abundance of Glutathione, in Colon, Cell Line, Tumor (PMID 32590070)
- [the compound affects glutathione metabolic process] which results in decreased abundance of Glutathione, in HT29 Cells (PMID 32590070)
- 4-phenylbutyric acid inhibits the reaction [[the compound affects reactive oxygen species metabolic process] which results in increased abundance of Reactive Oxygen Species], in Colon, Cell Line, Tumor (PMID 32590070)
- 4-phenylbutyric acid inhibits the reaction [[the compound affects reactive oxygen species metabolic process] which results in increased abundance of Reactive Oxygen Species], in HT29 Cells (PMID 32590070)
- Acetylcysteine inhibits the reaction [[the compound affects reactive oxygen species metabolic process] which results in increased abundance of Reactive Oxygen Species], in Colon, Cell Line, Tumor (PMID 32590070)
- Acetylcysteine inhibits the reaction [[the compound affects reactive oxygen species metabolic process] which results in increased abundance of Reactive Oxygen Species], in HT29 Cells (PMID 32590070)
- the compound affects reactive oxygen species metabolic process, in Colon, Cell Line, Tumor (PMID 32590070)
- the compound affects reactive oxygen species metabolic process, in HT29 Cells (PMID 32590070)
- [the compound affects reactive oxygen species metabolic process] which results in increased abundance of Reactive Oxygen Species, in Colon, Cell Line, Tumor (PMID 32590070)
- [the compound affects reactive oxygen species metabolic process] which results in increased abundance of Reactive Oxygen Species, in HT29 Cells (PMID 32590070)
- the compound results in increased release of cytochrome c from mitochondria, in Colon, Cell Line, Tumor, Mitochondria (PMID 32590070)
- the compound results in increased release of cytochrome c from mitochondria, in HT29 Cells, Mitochondria (PMID 32590070)
- the compound results in decreased superoxide dismutase activity, in Colon, Cell Line, Tumor (PMID 32590070)
- the compound results in decreased superoxide dismutase activity, in HT29 Cells (PMID 32590070)

Compound: discretamine (MeSH C010941)
